EC 1.2.1.65: salicylaldehyde dehydrogenase (BRENDA) (part 2 of 2)
Reaction: Salicylaldehyde + NAD+ + H2O = salicylate + NADH + 2 H+

Purification:
- by Ni2+ affinity chromatography followed by gel filtration; Pseudomonas putida [Coitinho 2012]
- cell free extracts are prepared; Stenotrophomonas sp. RMSK [Nayak 2009]
- His-tagged NahF purified by Ni-NTA chromatography; Pseudomonas putida [Zhao 2007]
- His-tagged NahV purified by Ni-NTA chromatography; Pseudomonas putida [Zhao 2007]
- native enzyme 28fold from cellfree extract by anion exchange and hydrophobic interaction chromatography, followed by another step of anion exchange chromatography, and gel filtration; Pseudomonas sp. [Singh 2014]
- recombinant His-tagged wild-type and mutant enzymes from Escherichia coli by nickel affinity chromatography; Alteromonas naphthalenivorans [Jia 2017]

Application:
- two genes code for salicylaldehyde dehydrogenase. NahF resides in the naphthalene degradation upper pathway operon as the meta-cleavage pathway gene, whereas NahV is situated outside of this operon. NahF-like genes occur in all naphthalene-degradation bacteria, whereas nahV-like genes are present in only some naphthalene-degrading bacteria; Pseudomonas putida [Zhao 2007]
- two genes code for salicylaldehyde dehydrogenase. NahF resides in the naphthalene degradation upper pathway operon as the meta-cleavage pathway gene, whereas NahV is situated outside of this operon. NahF-like genes occurr in all naphthalene-degradation bacteria, whereas nahV-like genes are present in only some naphthalene-degrading bacteria; Pseudomonas putida [Zhao 2007]
- environmental protection (the ability to degrade acenaphthylene and other aromatic compounds makes this strain ideal candidate for application in remediation at the contaminated sites); Stenotrophomonas sp. RMSK [Nayak 2009]

Names used:
- NAD+-dependent salicylaldehyde dehydrogenase; Pseudomonas sp. [Singh 2014]
- NahF; Pseudomonas putida [Zhao 2007, Coitinho 2012, Li 2011]
- NahV; Pseudomonas putida [Zhao 2007, Li 2011]
- SAL dehydrogenase; Alteromonas naphthalenivorans [Jia 2017]
- SALD; Alteromonas naphthalenivorans [Jia 2017]
- SALDan; Alteromonas naphthalenivorans [Jia 2017]
- sALDH; Pseudomonas sp., Pseudomonas sp. C6, Rhodococcus ruber [Singh 2014, Singh 2013, Wang 2017]
- salicylaldehyde dehydrogenase; Stenotrophomonas sp. RMSK, Pseudomonas putida [Nayak 2009, Li 2011]

References:
[Zhao 2007] Zhao, H.; Li, Y.; Chen, W.; Cai, B. A novel salicylaldehyde dehydrogenase-NahV involved in catabolism of naphthalene from Pseudomonas putida ND6 (2007), Chin. Sci. Bull., 52, 1942-1948.
[Nayak 2009] Nayak, A.S.; Veeranagouda, Y.; Lee, K.; Karegoudar, T.B. Metabolism of acenaphthylene via 1,2-dihydroxynaphthalene and catechol by Stenotrophomonas sp. RMSK (2009), Biodegradation, 20, 837-843.
[Coitinho 2012] Coitinho, J.B.; Costa, D.M.; Guimaraes, S.L.; de Goes, A.M.; Nagem, R.A. Expression, purification and preliminary crystallographic studies of NahF, a salicylaldehyde dehydrogenase from Pseudomonas putida G7 involved in naphthalene degradation (2012), Acta Crystallogr. Sect. F, 68, 93-97.
[Li 2011] Li, S.; Li, X.; Zhao, H.; Cai, B. Physiological role of the novel salicylaldehyde dehydrogenase NahV in mineralization of naphthalene by Pseudomonas putida ND6 (2011), Microbiol. Res., 166, 643-653.
[Singh 2014] Singh, R.; Trivedi, V.D.; Phale, P.S.; Appl. Biochem. Biotechnol. 172, 806-819 (2014) Purification and characterization of NAD+-dependent salicylaldehyde dehydrogenase from carbaryl-degrading Pseudomonas sp. strain C6
[Singh 2013] Singh, R.; Trivedi, V.D.; Phale, P.S. Metabolic regulation and chromosomal localization of carbaryl degradation pathway in Pseudomonas sp. strains C4, C5 and C6 (2013), Arch. Microbiol., 195, 521-535 .
[Jia 2017] Jia, B.; Jia, X.; Hyun Kim, K.; Ji Pu, Z.; Kang, M.S.; Ok Jeon, C. Evolutionary, computational, and biochemical studies of the salicylaldehyde dehydrogenases in the naphthalene degradation pathway (2017), Sci. Rep., 7, 43489 .
[Wang 2017] Wang, Z.; Sun, Y.; Li, X.; Hu, H.; Zhang, C. A novel acetaldehyde dehydrogenase with salicylaldehyde dehydrogenase activity from Rhodococcus ruber strain OA1 (2017), Curr. Microbiol., 74, 1404-1410 .